EC 3.4.24.86: ADAM 17 endopeptidase (BRENDA) (part 12 of 14)
Reaction: Narrow endopeptidase specificity. Cleaves Pro-Leu-Ala-Gln-Ala-/-Val-Arg-Ser-Ser-Ser in the membrane-bound, 26-kDa form of tumor necrosis factor alpha (TNFalpha). Similarly cleaves other membrane-anchored, cell-surface proteins to 'shed' the extracellular domains

Protein in Mus musculus: mouse [Buxbaum 1998, Fiorucci 1998, Mizui 1999, Moss 1999, Becherer 2000, Brou 2000, Rio 2000, Schloendorff 2000, Zhang 2000, Tsou 2001, Mohan 2002, Xu 2002]; mouse; strain 129, strain C57Bl/6 chimaera/ly9.l- [Cerretti 1999]; mouse; wild-type EC-4 [Reddy 2000]; studied in [Rabinowitz 2001, Skovronsky 2001, Vincent 2001, Black 2002, Parkin 2002, Canault 2006a, Bergmeier 2004, Weskamp 2004, Lambert 2005, Tsakadze 2006, Sahin 2004, Souza 2007, Zhan 2007, Tanabe 2008, Bozkulak 2009, Killock 2010, Li 2009, Wang 2010, Pradines 2009, Liu 2009b, Battaglia-Hsu 2009, Chalaris 2011, Garbers 2011, Chalaris 2010, Scheller 2011]; studied in [Xu 2018, Shen 2018, Yoneyama 2017]; mouse; EC-2, clonal Ras/Myc-immortalized fibroblast cell line [Sunnarborg 2002]; Adam17 (Q9Z0F8) [Lorenzen 2012, Marczynska 2014, Patel 2014, DeBerge 2013, Chapnick 2015]
Natural substrates and products in Mus musculus: TNF-alpha + H2O -> soluble TNF-alpha [Buxbaum 1998]; glycoprotein Ibalpha + H2O -> ? (ADAM17 is the key enzyme mediating shedding of glycoprotein Ibalpha) [Bergmeier 2004]; p75 neurotrophin receptor + H2O -> ? (critical role of TACE in ectodomain shedding of the p75 neurotrophin receptor) [Weskamp 2004]; angiotensin-converting enzyme-2 + H2O -> ? (ADAM-17 is responsible for the ACE2 shedding) [Lambert 2005]; intercellular adhesion molecule-1 + H2O -> ? (ADAM-17 mediates shedding of intercellular adhesion molecule-1. The shedding of intercellular adhesion molecule-1 reduces the adhesive capacity of the cells. the cleavage site in the intercellular adhesion molecule-1 is not sequence-specific, but appears to be nonselective) [Tsakadze 2006]; amphiregulin + H2O -> ? [Sahin 2004]; epiregulin + H2O -> ? [Sahin 2004]; growth factor alpha + H2O -> ? [Sahin 2004]; heparin-binding EGF-like growth factor + H2O -> ? [Sahin 2004]; RA175/SynCAM1 + H2O -> ? (neuronal RA175/SynCAM1 isoforms, members of the immunoglobulin family 4, are processed by TACE) [Tanabe 2008]; pro-EGF receptor + H2O -> EGF receptor + ? [Chalaris 2011]; pro-interleukin-6 receptor + H2O -> interleukin-6 receptor + ? [Chalaris 2011]; pro-L-selectin + H2O -> L-selectin + ? [Chalaris 2011]; pro-Notch 1 + H2O -> Notch 1 + ? [Chalaris 2011]; pro-TNF-alpha + H2O -> soluble TNF-alpha + ? [Chalaris 2011, Yoneyama 2017]; epidermal growth factor receptor + H2O -> ? [Chalaris 2010]; L-selectin + H2O -> ? [Chalaris 2010]; proTNF-alpha + H2O -> soluble TNF-alpha + ? [Chalaris 2010, Scheller 2011]; AREG + H2O -> ? [Scheller 2011]; CD26L + H2O -> ? [Scheller 2011]; FLT-3L + H2O -> ? [Scheller 2011]; GPIba + H2O -> ? [Scheller 2011]; HB-EGF + H2O -> ? [Scheller 2011]; ICAM-1 + H2O -> ? [Scheller 2011]; interleukin-6 receptor + H2O -> soluble interleukin-6 receptor + ? [Scheller 2011]; L-selectin + H2O -> ? (ADAM17 is the main sheddase of the adhesion protein L-selectin) [Scheller 2011]; Notch1 + H2O -> ? [Scheller 2011]; p55 TNF-alpha RI + H2O -> ? [Scheller 2011]; p75 TNF-alpha RII + H2O -> ? [Scheller 2011]; proTGF-alpha + H2O -> soluble TGF-alpha [Scheller 2011]; angiotensin-converting enzyme type 2 + H2O -> ? [Xu 2018]; CD23 + H2O -> ? [Yoneyama 2017]; pro-TGF-alpha + H2O -> soluble TGF-alpha + ? [Yoneyama 2017]
Substrates and products in Mus musculus: proTNF-alpha + H2O -> soluble TNF-alpha [Buxbaum 1998, Fiorucci 1998, Cerretti 1999, Mizui 1999, Moss 1999, Becherer 2000, Brou 2000, Reddy 2000, Rio 2000, Schloendorff 2000, Zhang 2000, Rabinowitz 2001, Skovronsky 2001, Tsou 2001, Vincent 2001, Black 2002, Mohan 2002, Parkin 2002, Sunnarborg 2002, Xu 2002, Souza 2007, Zhan 2007]; transforming growth factor alpha + H2O -> ? [Buxbaum 1998, Fiorucci 1998, Cerretti 1999, Mizui 1999, Moss 1999, Becherer 2000, Brou 2000, Reddy 2000, Rio 2000, Schloendorff 2000, Zhang 2000, Rabinowitz 2001, Skovronsky 2001, Tsou 2001, Vincent 2001, Black 2002, Mohan 2002, Parkin 2002, Sunnarborg 2002, Xu 2002]; interleukin (IL)-1R-II + H2O -> ? [Reddy 2000, Black 2002]; L-selectin + H2O -> ? [Reddy 2000, Schloendorff 2000, Mohan 2002, Xu 2002]; p55 TNFR1 + H2O -> ? [Reddy 2000, Rabinowitz 2001, Black 2002, Mohan 2002]; p75 tumour necrosis factor receptor + H2O -> ? (shedding) [Reddy 2000]; erbB4/HER4 + H2O -> ? (epidermal growth factor, essential function in heart and neural development, TACE is essential for regulated shedding of the HER4 JM-a receptor) [Rio 2000]; beta-amyloid precursor protein + H2O -> ? [Schloendorff 2000, Black 2002, Mohan 2002, Parkin 2002, Xu 2002]; angiotensin converting enzyme is not cleaved by TACE [Schloendorff 2000]; p75 tumour necrosis factor receptor + H2O -> ? [Schloendorff 2000, Souza 2007, Zhan 2007]; growth hormone binding protein + H2O -> ? (shedding, TACE is critical for PMA-induced GH receptor proteolysis and GHBP generation) [Zhang 2000]; BTC + H2O -> ? [Sunnarborg 2002]; EPR + H2O -> ? [Sunnarborg 2002]; HB-EGF heparin binding epidermal growth factor + H2O -> ? [Sunnarborg 2002]; pro-TGF-alpha + H2O -> mature growth factor [Sunnarborg 2002]; glycoprotein Ibalpha + H2O -> ? [Bergmeier 2004]; p75 neurotrophin receptor + H2O -> ? [Weskamp 2004]; angiotensin-converting enzyme-2 + H2O -> ? [Lambert 2005]; intercellular adhesion molecule-1 + H2O -> ? [Tsakadze 2006]; Notch1 + H2O -> ? (Notch1 is a substrate for both ADAM10 and ADAM17) [Bozkulak 2009]; L-selectin + H2O -> ? (TACE is involved in cantharidin-induced shedding of L-selectin. Cantharidin induces sustained surface expression and cytoplasmic tail phosphorylation of TACE via p38 MAPK, while L-selectin is involved in promoting protein kinase C-dependent shedding) [Killock 2010]; L-selectin + H2O -> ? (during early events of death receptor-mediated neutrophil apoptosis, L-selectin downregulation occurs primarily by ADAM17-mediated shedding. During later stages of induced leukocyte apoptosis, soluble L-selectin production occurs independent of ADAM17) [Wang 2010]
Substrates and products in Mus musculus: lipoprotein-related protein I + H2O -> ? (lipoprotein-related protein I shedding is significantly decreased in embryonic fibroblast cells lacking ADAM10 and/or ADAM17) [Liu 2009b]; in mice, the interleukin-6 receptor is not a target of ADAM17 [Garbers 2011]; ACE2 + H2O -> ? [Scheller 2011]; ALCAM + H2O -> ? [Scheller 2011]; CD163 + H2O -> ? [Scheller 2011]; CD30 + H2O -> ? [Scheller 2011]; CD40 + H2O -> ? [Scheller 2011]; CD44 + H2O -> ? [Scheller 2011]; CD89 + H2O -> ? [Scheller 2011]; CD91 + H2O -> ? [Scheller 2011]; collagen type XVII + H2O -> ? [Scheller 2011]; CSF-1 + H2O -> ? [Scheller 2011]; CSF1R + H2O -> ? [Scheller 2011]; DLL1 + H2O -> ? [Scheller 2011]; DSG2 + H2O -> ? [Scheller 2011]; EpCAM + H2O -> ? [Scheller 2011]; EPCR + H2O -> ? [Scheller 2011]; epigen + H2O -> ? [Scheller 2011]; ErbB4 + H2O -> ? [Scheller 2011]; EREG + H2O -> ? [Scheller 2011]; fractalkine + H2O -> ? [Scheller 2011]; heregulin + H2O -> ? [Scheller 2011]; IGF-2 receptor + H2O -> ? [Scheller 2011]; interleukin-1 receptor 2 + H2O -> ? [Scheller 2011]; Jagged protein + H2O -> ? [Scheller 2011]; JAM-A + H2O -> ? [Scheller 2011]; KL-1 + H2O -> ? [Scheller 2011]; KL-2 + H2O -> ? [Scheller 2011]; L1-CAM + H2O -> ? [Scheller 2011]; LAG-3 + H2O -> ? [Scheller 2011]; LOX-1 + H2O -> ? [Scheller 2011]; lymphotoxin-alpha + H2O -> ? [Scheller 2011]; LYPD3 + H2O -> ? [Scheller 2011]; MICA + H2O -> ? [Scheller 2011]; MICB + H2O -> ? [Scheller 2011]; MUC-1 + H2O -> ? [Scheller 2011]; NCAM + H2O -> ? [Scheller 2011]; nectin-4 + H2O -> ? [Scheller 2011]; NPR + H2O -> ? [Scheller 2011]; p75NTR + H2O -> ? [Scheller 2011]; PMEL17 + H2O -> ? [Scheller 2011]; Pref1 + H2O -> ? [Scheller 2011]; PrPc + H2O -> ? [Scheller 2011]; PTP-LAR + H2O -> ? [Scheller 2011]; Ptprz + H2O -> ? [Scheller 2011]; SDC1 + H2O -> ? [Scheller 2011]; SDC4 + H2O -> ? [Scheller 2011]; SEMA4D + H2O -> ? [Scheller 2011]; SORCS1 + H2O -> ? [Scheller 2011]; sorCS3 + H2O -> ? [Scheller 2011]; SORL1 + H2O -> ? [Scheller 2011]; SORT1 + H2O -> ? [Scheller 2011]; TMEFF2 + H2O -> ? [Scheller 2011]; TRANCE/RANKL + H2O -> ? [Scheller 2011]; TrkA + H2O -> ? [Scheller 2011]; vasorin + H2O -> ? [Scheller 2011]; VCAM-1 + H2O -> ? [Scheller 2011]; VEGFR2 + H2O -> ? [Scheller 2011]; interleukin (IL)-1R-II + H2O -> ? (exclusively the extracellular domains of ADAM17 are needed for interaction with substrate, whereas the transmembrane- and cytoplasmic-region are dispensable for this process. In the extracellular part solely the membrane-proximal domain of ADAM17 is mandatory for recognition) [Lorenzen 2012]
Substrates and products in Mus musculus: interleukin (IL)-6R + H2O -> ? (exclusively the extracellular domains of ADAM17 are needed for interaction with substrate, whereas the transmembrane- and cytoplasmic-region are dispensable for this process. In the extracellular part solely the membrane-proximal domain of ADAM17 is mandatory for recognition) [Lorenzen 2012]; proTGF-alpha + H2O -> soluble TGF-alpha (the membrane-proximal domain in the extracellular part of ADAM17 is mandatory for recognition of the type-I transmembrane proteins, but not for the interaction with the type-II transmembrane molecule TNF-alpha) [Lorenzen 2012]; Mca-PLAQAV-Dpa-RSSSR-NH2 + H2O -> Mca-PLAQA + V-Dpa-RSSSR-NH2 [Patel 2014]
Metals and ions in Mus musculus: Zn2+ (zinc metalloprotease) [Moss 1999, Reddy 2000, Schloendorff 2000]; Zn2+ [Black 2002, Mohan 2002]
Activators (+) in Mus musculus: phorbol 12-myristate-13-acetate [Rio 2000]; phorbol ester [Rio 2000, Schloendorff 2000, Zhang 2000, Skovronsky 2001, Vincent 2001, Black 2002, Parkin 2002]; p38 mitogen-activated protein kinase (increased and sustained cell surface levels of TACE, and phosphorylation of its cytoplasmic tail, a hallmark of TACE activation, occur in lymphocytes and monocytes following p38 MAPK activation) [Killock 2010]; phorbol 12-myristate 13-acetate (potent activator of ADAM17) [Scheller 2011]; angiotensin II (treatment with angiotensin II results in angiotensin II type 1 receptor AT1R-mediated increase in myocardial TACE expression and activity, and membrane translocation of TACE) [Patel 2014]; cytochalasin D [Chapnick 2015]; actin cytoskeletal disruption causes endogenous activation of TACE and accumulation at the plasma membrane [Chapnick 2015]; TACE activation by stimulating epithelial growth factor receptor occurs via p38/ERK [Chapnick 2015]; Quinacrine [Chapnick 2015]; glutamate (the shedding activity of the enzyme is increased during glutamate stimulation) [Xu 2018]
Inhibitors (-) in Mus musculus: TAPI-2 [Fiorucci 1998, Tsou 2001]; GW9471 [Moss 1999, Becherer 2000]; BB 94 [Becherer 2000, Schloendorff 2000]; Hydroxamate [Becherer 2000, Schloendorff 2000, Parkin 2002]; 1,10-phenanthroline [Brou 2000, Schloendorff 2000, Vincent 2001]; EndoH (full-length TACE is sensitive to EndoH, mature TACE is resistant) [Schloendorff 2000]; TACE-pro domain [Schloendorff 2000]; (2R)-5-nitroguanyl-2-([(2R,3S)-2-(cyclohexylmethyl)-3-cyclopropyl-3-[formyl(hydroxy)amino]propanoyl]-amino)-N-(1,3-thiazol-2-yl)pentanamide [Rabinowitz 2001]; (2R,3S)-N-[(1S)-4-(2-pyridylsulfonyl)guanyl-1-[(1,3-thiazol-2-ylamino)-carbonyl]butyl]-3-[formyl(hydroxy)amino]-2-isobutylhexanamide [Rabinowitz 2001]; (2R,3S)-N-[(1S)-4-(2-pyridylsulfonyl)guanyl-1-[(1,3-thiazol-2-ylamino)-carbonyl]butyl]-3-[formyl(hydroxy)amino]-2-[(4-methylcyclohexyl)-methyl]hexanamide [Rabinowitz 2001]; (2R,3S)-N-[(1S)-4-(2-pyridylsulfonyl)guanyl-1-[(1,3-thiazol-2-ylamino)-carbonyl]butyl]-3-[formyl(hydroxy)amino]-2-[(5-methyl-2-thienyl)methyl]hexanamide [Rabinowitz 2001]; (2R,3S)-N-[(1S)-4-(2-pyridylsulfonyl)guanyl-1-[(1,3-thiazol-2-ylamino)-carbonyl]butyl]-3-[formyl(hydroxy)amino]-4-methyl-2-[(4-methylcyclohexyl)methyl]pentanamide [Rabinowitz 2001]; (2R,3S)-N-[(1S)-4-methanesulfonylguanyl-1-[(1,3-thiazol-2-ylamino)carbonyl]butyl]-3-[formyl(hydroxy)amino]-2-isobutyl-4-methylpentanamide [Rabinowitz 2001]; (2R,3S)-N-[(1S)-4-methanesulfonylguanyl-1-[(1,3-thiazol-2-ylamino)carbonyl]butyl]-3-[formyl(hydroxy)amino]-2-isobutylhexanamide [Rabinowitz 2001]; (2R,3S)-N-[(1S)-4-methanesulfonylguanyl-1-[(1,3-thiazol-2-ylamino)carbonyl]butyl]-3-[formyl(hydroxy)amino]-4-methyl-2-[(4-methylcyclohexyl)methyl]pentanamide [Rabinowitz 2001]; (2R,3S)-N-[(1S)-4-methanesulfonylguanyl-2-methyl-1-[(1,3-thiazol-2-ylamino)carbonyl]butyl]-3-[formyl-(hydroxy)amino]-2-isobutyl-4-methylpentanamide [Rabinowitz 2001]; (2R,3S)-N-[(1S)-4-methanesulfonylguanyl-2-methyl-1-[(1,3-thiazol-2-ylamino)carbonyl]butyl]-3-[formyl-(hydroxy)amino]-2-isobutylhexanamide [Rabinowitz 2001]; (2R,3S)-N-[(1S)-4-methanesulfonylguanyl-2-methyl-1-[(1,3-thiazol-2-ylamino)carbonyl]butyl]-6,6,6-trifluoro-3-[formyl(hydroxy)amino]-2-isobutylhexanamide [Rabinowitz 2001]; (2R,3S)-N-[(1S)-4-nitroguanyl-1-[(1,3-thiazol-2-ylamino)carbonyl]butyl]-2-(cyclohexylmethyl)-3-[formyl(hydroxy)amino]hexanamide [Rabinowitz 2001]; (2R,3S)-N-[(1S)-4-nitroguanyl-1-[(1,3-thiazol-2-ylamino)carbonyl]butyl]-2-(cyclohexylmethyl)-6,6,6-trifluoro-3-[formyl(hydroxy)amino]hexanamide [Rabinowitz 2001]
Inhibitors (-) in Mus musculus: (2R,3S)-N-[(1S)-4-nitroguanyl-1-[(1,3-thiazol-2-ylamino)carbonyl]butyl]-2-[(1S)-1-[formyl(hydroxy)amino]-2-phenylethyl]-4-methylpentanamide [Rabinowitz 2001]; (2R,3S)-N-[(1S)-4-nitroguanyl-1-[(1,3-thiazol-2-ylamino)carbonyl]butyl]-3-[formyl(hydroxy)amino]-2-[5-methyl-2-thienylmethyl]hexanamide [Rabinowitz 2001]; (2R,3S)-N-[(1S)-4-nitroguanyl-1-[(1,3-thiazol-2-ylamino)carbonyl]butyl]-3-[formyl(hydroxy)amino]-4-methyl-2-[(4-methylcyclohexyl)methyl]hexanamide [Rabinowitz 2001]; (2R,3S)-N-[(1S)-4-nitroguanyl-1-[(1,3-thiazol-2-ylamino)carbonyl]butyl]-3-[formyl(hydroxy)amino]-4-methyl-2-[(4-methylcyclohexyl)methyl]pentanamide [Rabinowitz 2001]; (2R,3S)-N-[(1S,2R)-4-nitroguanyl-2-methyl-1-[(1,3-thiazol-2-ylamino)carbonyl]butyl]-3-[formyl(hydroxy)amino]-2-isobutylhexanamide [Rabinowitz 2001]; (2R,3S)-N-{(1R)-4-nitroguanyl-1-[(1,3-thiazol-2-ylamino)carbonyl]butyl}-3-[formyl(hydroxy)amino]-2-isobutylhexanamide [Rabinowitz 2001]; (2S)-2-amino-5-({(E)-amino[(methylsulfonyl)imino]-methyl}amino)-N-(1,3-thiazol-2-yl)pentanamide hydrochloride [Rabinowitz 2001]; (2S)-2-[(tert-butoxycarbonyl)amino]-5-({(Z)-(methyl-sulfanyl)[(methylsulfonyl)imino]methyl}amino)pentanoic acid [Rabinowitz 2001]; (2S,3R)-2-[(tert-butoxycarbonyl)amino]-5-{[imino(2-oxido-2-oxohydrazino)methyl]amino}-3-methylpentanoic acid (3R) Nalpha-boc-Ngamma-nitro-3-methyl L-arginine [Rabinowitz 2001]; (2S,3R)-2-{[(benzyloxy)carbonyl]amino}-3-methyl-5-({(Z)-(methylsulfanyl)[(methylsulfonyl)imino]methyl}-amino)pentanoic acid [Rabinowitz 2001]; (2S,3R)-5-methanesulfonylguanyl-2-[((2R)-2-[(1S)-1-[formyl(hydroxy)amino]ethyl]-4-methylpentanoyl)amino]-3-methyl-N-(1,3-thiazol-2-yl)pentanamide [Rabinowitz 2001]; (2S,3R)-5-nitroguanyl-2-[((2R)-2-[(1S)-1-[formyl(hydroxy)amino]ethyl]-4-methylpentanoyl)amino]-3-methyl-N-(1,3-thiazol-2-yl)pentanamide [Rabinowitz 2001]; benzyl (1S,2R)-4-({(E)-amino[(methylsulfonyl)imino]-methyl}amino)-2-methyl-1-[(1,3-thiazol-2-ylamino)carbonyl]butylcarbamate [Rabinowitz 2001]; L-NG-(2-pyridylsulfonyl)arginine2-aminothiazole amide hydochloride [Rabinowitz 2001]; L-NG-nitroarginine 2-aminothiazole amide dihydrochloride [Rabinowitz 2001]; tert-butyl (1S,2R)-4-{[imino(2-oxido-2-oxohydrazino)-methyl]amino}-2-methyl-1-[1,3-thiazol-2-ylaminocarbonyl]butylcarbamate [Rabinowitz 2001]; tert-butyl (2S,3R)-2-{[(benzyloxy)carbonyl]amino}-3-methyl-4-pentenoate [Rabinowitz 2001]; tert-butyl (2S,3R)-2-{[(benzyloxy)carbonyl]amino}-5-amino-3-methylpentanoate [Rabinowitz 2001]; tert-butyl (2S,3R)-2-{[(benzyloxy)carbonyl]amino}-5-azido-3-methylpentanoate [Rabinowitz 2001]
Inhibitors (-) in Mus musculus: tert-butyl (2S,3R)-2-{[(benzyloxy)carbonyl]amino}-5-hydroxy-3-methylpentanoate [Rabinowitz 2001]; tert-butyl(1S)-4-({(Z)-(methylsulfanyl)[(methylsulfonyl)-imino]methyl}amino)-1-[(1,3-thiazol-2-ylamino)carbonyl]butylcarbamate [Rabinowitz 2001]; [((3R,4S)-4-{[(benzyloxy)carbonyl]}-4-carboxy-3-methylbutyl)amino](imino)methanaminium nitrate (3R) 3-methyl L-arginine nitric acid salt [Rabinowitz 2001]; 4-[[4-(2-butynyloxy)phenyl]sulfonyl]-N-hydroxy-2,2-dimethyl-(3S)-thiomorpholinecarboxamide (IC50: 0.05 mM) [Bergmeier 2004]; N(R)-[2-(hydroxyaminocarbonyl)methyl]-4-methylpentanoyl-L-alanine amide (IC50: about 0.7 mM) [Bergmeier 2004]; GW280264X [Lambert 2005, Garbers 2011]; not inhibited by FN-439 [Souza 2007]; PKF241-466 (maximum inhibition at 10 mg/kg) [Souza 2007]; PKF242-484 (maximum inhibition at 10 mg/kg) [Souza 2007]; TAPI (selective inhibitor) [Zhan 2007]; TAPI-1 (TAPI-1 blocks the processing of RA175/SynCAM1, a member of the immunoglobulin family 4. Furthermore, TAPI-1 increases the number of synaptophysin and RA175/SynCAM1 colocalization on the dendrites of neurons) [Tanabe 2008]; TIMP-3 (presence of TIMP-3 inhibits shedding of lipoprotein-related protein I) [Liu 2009b]; tissue inhibitor of metalloproteinases-3 (natural inhibitor of ADAM17) [Chalaris 2011]; tissue inhibitor of metalloproteinase-3 [Scheller 2011]; doxorubicin [Chapnick 2015]; sunitinib [Chapnick 2015]; DPC333 (specific inhibitor) [Xu 2018]; PF-548 (selective inhibitor) [Shen 2018]
IC50 in Mus musculus: 0.05 mM for 4-[[4-(2-butynyloxy)phenyl]sulfonyl]-N-hydroxy-2,2-dimethyl-(3S)-thiomorpholinecarboxamide (IC50: 0.05 mM) [Bergmeier 2004]; 0.7 mM for N(R)-[2-(hydroxyaminocarbonyl)methyl]-4-methylpentanoyl-L-alanine amide (IC50: about 0.7 mM) [Bergmeier 2004]
Function in Mus musculus: physiological function (during early events of death receptor-mediated neutrophil apoptosis, L-selectin downregulation occurs primarily by ADAM17-mediated shedding. ADAM17 activity occurs during programmed cell death. The cleavage of particular ADAM17 substrates may be an additional component of the anti-inflammatory program initiated by apoptotic neutrophils. During later stages of induced leukocyte apoptosis, soluble L-selectin production occurs independent of ADAM17, as well as membrane events, such as blebbing and microparticle production) [Wang 2010]; physiological function (in 1C11-derived neuronal cells, antibody-mediated prion protein ligation triggers TNF-alpha release, through recruitement of the metalloproteinase TNF-alpha converting enzyme TACE. TNF-alpha shed in response to prion protein acts as a second message signal, eliciting serotonin or norepinephrine degradation in 1C115-HT or 1C11NE cells, respectively) [Pradines 2009]; physiological function (vitamin B12 cellular deficiency produces a slower proliferation and a speedier differentiation of neuroblastoma cells through interacting signaling pathways that are related with increased expression of phophatase 2A, pro-nerve growth factor and TACE) [Battaglia-Hsu 2009]; malfunction (inhibition of ADAM17 protects from lipopolysaccharide-induced sepsis) [Chalaris 2011]; physiological function (ADAM17 has pro-inflammatory activity, protects from osteoporosis and is necessary for the growth of lung cancer cells) [Chalaris 2011]; physiological function (ADAM17is the main sheddase of interleukin-6 receptor to induce interleukin-6 trans-signaling) [Garbers 2011]; malfunction (ADAM17-deficient mice are not viable. Mice with dramatically reduced ADAM17 levels show substantially increased susceptibility to inflammation in dextran sulfate sodium colitis and develop eye, heart, and skin defects) [Chalaris 2010]; physiological function (ADAM17 is needed for vital regenerative activities during the immune response. ADAM17 is not crucial for developmental Notch or Notch ligand function in vivo) [Chalaris 2010]; malfunction (ADAM17-deficient mice have defects in the mammary epithelium, vascular system, lung, eye, hair, heart and skin and as a result die between embryonic day 17.5 and the first few days after birth) [Scheller 2011]; physiological function (ADAM17 plays an in vivo role in controlling inflammation and tissue regeneration. ADAM17 modulates inflammation by activation of TNFR- and IL-6R-mediated signal transduction. ADAM17 activity regulates both homeostatic and activation-induced changes in cell surface L-selectin density and, thus, might direct the migration patterns of activated lymphocytes and neutrophils in vivo. Apoptosis leads to activation of ADAM17. During ADAM17 maturation, the prodomain is removed by furin cleavage. ADAM17 protects hepatocytes from apoptosis) [Scheller 2011]
Function in Mus musculus: physiological function (in ADAM17 hypomorphic mice, in which ADAM17 expression is reduced by 90-95% compared with wild-type littermates, ADAM17 deficiency results in spleen and lymph node enlargement, as well as increased levels of Ag-specific class-switched Ig production following immunization with OVA together with anti-CD40 mAbs and polyinosinic-polycytidylic acid. The costimulatory ligand ICOS (ICOSL) is selectively downregulated on the surface of B cells in an ADAM17-specific manner) [Marczynska 2014]; physiological function (cardiomyocyte-specific deletion of TACE prevents shedding of ACE2. p47phoxKO mice are resistant to angiotensin II-induced TACE phosphorylation and activation with preservation of myocardial ACE2 which dampens angiotensin II-induced cardiac dysfunction and hypertrophy) [Patel 2014]; physiological function (inhibition of ADAM17-mediated processing of TNF-alpha by CD8+ T cells significantly attenuates the diffuse alveolar damage that occurs after T-cell transfer, resulting in enhanced survival. TNF-alpha processing is required for lung epithelial cell expression of CXCL2 and the subsequent inflammatory infiltration. CXCL2 expression is important in acute lung injury) [DeBerge 2013]; metabolism (the elevated activity of ADAM17 contributes to the glutamate-induced angiotensin-converting enzyme type 2 down-regulation) [Xu 2018]; malfunction (enzyme inhibition prevents progression of aneurysmal growth. Enzyme deficiency in smooth muscle and endothelial cells is sufficient to suppress thoracic aortic aneurysm dilation markedly. Enzyme deficiency in smooth muscle cells prevented the contractile-to-synthetic phenotypic switching in these cells after TAA induction, preventing perivascular fibrosis, inflammation, and adverse aortic remodeling. Loss of enzyme in endothelial cells protects the integrity of the intimal barrier by preserving the adherens junction (vascular endothelial-cadherin) and tight junctions (junctional adhesion molecule-A and claudin)) [Shen 2018]
Expression in Mus musculus: up-regulated (in proliferating cells which are stably transfected to impose the anchorage of a chimeric B12-binding protein, transcobalamin-oleosin TO, to the intracellular membrane, a 2-fold increase of p75NTR-regulated intramembraneous proteolysis is observed that is associated with an increased expression of enzymes Adam-10 and Adam-17) [Battaglia-Hsu 2009]; up-regulated (ADAM17 expression is increased in chronically inflamed tissue) [Chalaris 2011]; up-regulated (ADAM17 is expressed in most tissues and is up-regulated during inflammation and cancer) [Chalaris 2010]; up-regulated (ADAM17 is upregulated in most tumor cells) [Scheller 2011]; up-regulated (treatment with angiotensin II results in angiotensin II type 1 receptor AT1R-mediated increase myocardial TACE expression and activity) [Patel 2014]
Localisation in Mus musculus: membrane [Buxbaum 1998, Moss 1999, Mohan 2002, Chalaris 2010, Scheller 2011, Shen 2018]; cytoplasm (cytoplasmic tail) [Moss 1999, Becherer 2000, Schloendorff 2000]; membrane (membrane-bound) [Becherer 2000, Reddy 2000, Schloendorff 2000, Rabinowitz 2001, Black 2002, Sunnarborg 2002, Xu 2002]; cytoplasm [Reddy 2000, Skovronsky 2001, Black 2002]; cell surface [Schloendorff 2000, Zhang 2000, Tsou 2001, Black 2002]; endoplasmic reticulum [Schloendorff 2000]; Golgi apparatus (proximal Golgi) [Schloendorff 2000]; perinuclear space [Schloendorff 2000]; Golgi apparatus [Skovronsky 2001, Black 2002]; plasma membrane [Xu 2002]; plasma membrane (actin cytoskeletal disruption causes endogenous activation of TACE and accumulation at the plasma membrane) [Chapnick 2015]

References:
[Buxbaum 1998] Buxbaum, J.D.; Liu, K.N.; Luo, Y.; Slack, J.L.; Stocking, K.L.; Peschon, J.J.; Johnson, R.S.; Castner, B.J.; Cerretti, D.P.; Black, R.A. Evidence that tumor necrosis factor alpha converting enzyme is involved in regulated alpha-secretase cleavage of the Alzheimer amyloid protein precursor (1998), J. Biol. Chem., 273, 27765-27767.
[Fiorucci 1998] Fiorucci, S.; Antonelli, E.; Migliorati, G.; Santucci, L.; Morelli, O.; Federici, B.; Morelli, A. TNFalpha processing enzyme inhibitors prevent aspirin-induced TNFalpha release and protect against gastric mucosal injury in rats (1998), Aliment. Pharmacol. Ther., 12, 1139-1153.
[Cerretti 1999] Cerretti, D.P. Characterization of the tumor necrosis factor alpha-converting enzyme, TACE/ADAM17 (1999), Biochem. Soc. Trans., 27, 219-223.
[Mizui 1999] Mizui, Y.; Yamazaki, K.; Sagane, K.; Tanaka, I. cDNA cloning of mouse tumor necrosis factor-.alpha. converting enzyme (TACE) and partial analysis of its promoter (1999), Gene, 233, 67-74.
[Moss 1999] Moss, M.; Becherer, J.D.; Milla, M.; Pahel, G.; Lambert, M.; Andrews, R.; Frye, S.; Haffner, C.; Cowan, D.; Maloney, P.; Dixon, E.P.; Jansen, M.; Vitek, M.P.; Mitchell, J.; Leesnitzer, T.; Warner, J.; Conway, J.; Bickett, D.M.; Bird, M.; Priest, R.; Reinhard, J.; Lin, P. TNF.alpha. converting enzyme (1999), Metalloproteinases as targets for anti-inflammatory drugs, (Bottomley, K. M. K; Bradshaw, D. ; Nixon, J. S. eds. ), , 187-203.
[Becherer 2000] Becherer, J.D.; Lambert, M.H.; Andrews, R.C. The tumor necrosis factor-alpha converting enzyme (2000), Handbook of Experimental Pharmacology, (von der Helm, K. ; Korant, B. C. ; Cheronis, J. C. eds. ), 140, 235-258.
[Brou 2000] Brou, C.; Logeat, F.; Gupta, N.; Bessia, C.; LeBail, O.; Doedens, J.R.; Cumano, A.; Roux, P.; Black, R.A.; Israel, A. A novel proteolytic cleavage involved in notch signaling: the role of the disintegrin-metalloprotease TACE (2000), Mol. Cell, 5, 207-216.
[Reddy 2000] Reddy, P.; Slack, J.L.; Davis, R.; Cerretti, D.P.; Kozlosky, C.J.; Blanton, R.A.; Shows, D.; Peschon, J.J.; Black, R.A. Functional analysis of the domain structure of tumor necrosis factor-alpha converting enzyme (2000), J. Biol. Chem., 275, 14608-14614.
[Rio 2000] Rio, C.; Buxbaum, J.D.; Peschon, J.J.; Corfas, G. Tumor necrosis factor-alpha-converting enzyme is required for cleavage of erbB4/HER4 (2000), J. Biol. Chem., 275, 10379-10387.
[Schloendorff 2000] Schloendorff, J.; Becherer, J.D.; Blobel, C.P. Intracellular maturation and localization of the tumor necrosis factor alpha convertase (TACE) (2000), Biochem. J., 347, 131-138.
[Zhang 2000] Zhang, Y.; Jiang, J.; Black, R.A.; Baumann, G.; Frank, S.J. Tumor necrosis factor-alpha converting enzyme (TACE) is a growth hormone binding protein (GHBP) sheddase: the metalloprotease TACE/ADAM-17 is critical for (PMA-induced) GH receptor proteolysis and GHBP generation (2000), Endocrinology, 141, 4342-4348.
[Rabinowitz 2001] Rabinowitz, M.H.; Andrews, R.C.; Becherer, J.D.; Bickett, D.M.; Bubacz, D.G.; Conway, J.G.; Cowan, D.J.; Gaul, M.; Glennon, K.; Lambert, M.H.; Leesnitzer, M.A.; McDougald, D.L.; Moss, M.L.; Musso, D.L.; Rizzolio, M.C. Design of selective and soluble inhibitors of tumor necrosis factor-alpha converting enzyme (TACE) (2001), J. Med. Chem., 44, 4252-4267.
[Skovronsky 2001] Skovronsky, D.M.; Fath, S.; Lee, V.M.Y.; Milla, M.E. Neuronal localization of the TNFalpha converting enzyme (TACE) in brain tissue and its correlation to amyloid plaques (2001), J. Neurobiol., 49, 40-46.
[Tsou 2001] Tsou, C.L.; Haskell, C.A.; Charo, I.F. Tumor necrosis factor-alpha-converting enzyme mediates the inducible cleavage of fractalkine (2001), J. Biol. Chem., 276, 44622-44626.
[Vincent 2001] Vincent, B.; Paitel, E.; Saftig, P.; Frobert, Y.; Hartmann, D.; De Strooper, B.; Grassi, J.; Lopez-Perez, E.; Checler, F. The disintegrins ADAM10 and TACE contribute to the constitutive and phorbol ester-regulated normal cleavage of the cellular prion protein (2001), J. Biol. Chem., 276, 37743-37746.
[Black 2002] Black, R.A. Tumor necrosis factor-alpha converting enzyme (2002), Int. J. Biochem. Cell Biol., 34, 1-5.
[Mohan 2002] Mohan, M.J.; Seaton, T.; Mitchell, J.; Howe, A.; Blackburn, K.; Burkhart, W.; Moyer, M.; Patel, I.; Waitt, G.M.; Becherer, J.D.; Moss, M.L.; Milla, M.E. The tumor necrosis factor-alpha converting enzyme (TACE): A unique metalloproteinase with highly defined substrate selectivity (2002), Biochemistry, 41, 9462-9469.
[Parkin 2002] Parkin, E.T.; Trew, A.; Christie, G.; Faller, A.; Mayer, R.; Turner, A.J.; Hooper, N.M. Structure-activity relationship of hydroxamate-based inhibitors on the secretases that cleave the amyloid precursor protein, angiotensin converting enzyme, CD23, and pro-tumor necrosis factor-alpha (2002), Biochemistry, 41, 4972-4981.
[Sunnarborg 2002] Sunnarborg, S.W.; Hinkle, C.L.; Stevenson, M.; Russell, W.E.; Raska, C.S.; Peschon, J.J.; Castner, B.J.; Gerhart, M.J.; Paxton, R.J.; Black, R.A.; Lee, D.C. Tumor necrosis factor-alpha converting enzyme (TACE) regulates epidermal growth factor receptor ligand availability (2002), J. Biol. Chem., 277, 12838-12845.
[Xu 2002] Xu, H.; Uysal, K.T.; Becherer, J.D.; Arner, P.; Hotamisligil, G.S. Altered tumor necrosis factor-alpha (TNF-alpha) processing in adipocytes and increased expression of transmembrane TNF-alpha in obesity (2002), Diabetes, 51, 1876-1883.
[Canault 2006a] Canault, M.; Peiretti, F.; Kopp, F.; Bonardo, B.; Bonzi, M.; Coudeyre, J.; Alessi, M.; Juhan-Vague, I.; Nalbone, G. The TNF alpha converting enzyme (TACE/ADAM17) is expressed in the atherosclerotic lesions of apolipoprotein E-deficient mice: Possible contribution to elevated plasma levels of soluble TNF alpha receptors (2006), Atherosclerosis, 187, 82-91.
[Bergmeier 2004] Bergmeier, W.; Piffath, C.L.; Cheng, G.; Dole, V.S.; Zhang, Y.; von Andrian, U.H.; Wagner, D.D. Tumor necrosis factor-alpha-converting enzyme (ADAM17) mediates GPIba shedding from platelets in vitro and in vivo (2004), Circ. Res., 95, 677-683.
[Weskamp 2004] Weskamp, G.; Schloendorff, J.; Lum, L.; Becherer, J.D.; Kim, T.; Saftig, P.; Hartmann, D.; Murphy, G.; Blobel, C.P. Evidence for a critical role of the tumor necrosis factor a convertase (TACE) in ectodomain shedding of the p75 neurotrophin receptor (p75NTR) (2004), J. Biol. Chem., 279, 4241-4249.
[Lambert 2005] Lambert, D.W.; Yarski, M.; Warner, F.J.; Thornhill, P.; Parkin, E.T.; Smith, A.I.; Hooper, N.M.; Turner, A.J. Tumor necrosis factor-alpha convertase (ADAM17) mediates regulated ectodomain shedding of the severe-acute respiratory syndrome-coronavirus (SARS-CoV) receptor, angiotensin-converting enzyme-2 (ACE2) (2005), J. Biol. Chem., 280, 30113-30119.
[Tsakadze 2006] Tsakadze, N.L.; Sithu, S.D.; Sen, U.; English, W.R.; Murphy, G.; DSouza, S.E. Tumor necrosis factor-alpha-converting enzyme (TACE/ADAM-17) mediates the ectodomain cleavage of intercellular adhesion molecule-1 (ICAM-1) (2006), J. Biol. Chem., 281, 3157-3164.
[Sahin 2004] Sahin, U.; Weskamp, G.; Kelly, K.; Zhou, H.; Higashiyama, S.; Peschon, J.; Hartmann, D.; Saftig, P.; Blobel, C.P. Distinct roles for ADAM10 and ADAM17 in ectodomain shedding of six EGFR ligands (2004), J. Cell Biol., 164, 769-779.
[Souza 2007] Souza, D.G.; Ferreira, F.L.; Fagundes, C.T.; Amaral, F.A.; Vieira, A.T.; Lisboa, R.A.; Andrade, M.V.; Trifilieff, A.; Teixeira, M.M. Effects of PKF242-484 and PKF241-466, novel dual inhibitors of TNF-alpha converting enzyme and matrix metalloproteinases, in a model of intestinal reperfusion injury in mice (2007), Eur. J. Pharmacol., 571, 72-80.
[Zhan 2007] Zhan, M.; Jin, B.; Chen, S.; Reecy, J.M.; Li, Y. TACE release of TNF-alpha mediates mechanotransduction-induced activation of p38 MAPK and myogenesis (2007), J. Cell Sci., 120, 692-701.
[Tanabe 2008] Tanabe, Y.; Kasahara, T.; Momoi, T.; Fujita, E. Neuronal RA175/SynCAM1 isoforms are processed by tumor necrosis factor-alpha-converting enzyme (TACE)/ADAM17-like proteases (2008), Neurosci. Lett., 444, 16-21.
[Bozkulak 2009] Bozkulak, E.C.; Weinmaster, G. Selective use of ADAM10 and ADAM17 in activation of Notch1 signaling (2009), Mol. Cell. Biol., 29, 5679-5695.
[Killock 2010] Killock, D.J.; Ivetic, A. The cytoplasmic domains of TNFalpha-converting enzyme (TACE/ADAM17) and L-selectin are regulated differently by p38 MAPK and PKC to promote ectodomain shedding (2010), Biochem. J., 428, 293-304.
[Li 2009] Li, X.; Yan, Y.; Huang, W.; Yang, Y. The study of the inhibition of the recombinant TACE prodomain to endotoxemia in mice (2009), Int. J. Mol. Sci., 10, 5442-5454.
[Wang 2010] Wang, Y.; Zhang, A.C.; Ni, Z.; Herrera, A.; Walcheck, B. ADAM17 activity and other mechanisms of soluble L-selectin production during death receptor-induced leukocyte apoptosis (2010), J. Immunol., 184, 4447-4454.
[Pradines 2009] Pradines, E.; Loubet, D.; Mouillet-Richard, S.; Manivet, P.; Launay, J.M.; Kellermann, O.; Schneider, B. Cellular prion protein coupling to TACE-dependent TNF-alpha shedding controls neurotransmitter catabolism in neuronal cells (2009), J. Neurochem., 110, 912-923.
[Liu 2009b] Liu, Q.; Zhang, J.; Tran, H.; Verbeek, M.; Reiss, K.; Estus, S.; Bu, G. LRP1 shedding in human brain: Roles of ADAM10 and ADAM17 (2009), Mol. Neurodegener., 4, 17.
[Battaglia-Hsu 2009] Battaglia-Hsu, S.F.; Akchiche, N.; Noel, N.; Alberto, J.M.; Jeannesson, E.; Orozco-Barrios, C.E.; Martinez-Fong, D.; Daval, J.L.; Gueant, J.L. Vitamin B12 deficiency reduces proliferation and promotes differentiation of neuroblastoma cells and up-regulates PP2A, proNGF, and TACE (2009), Proc. Natl. Acad. Sci. USA, 106, 21930-21935.
[Chalaris 2011] Chalaris, A.; Rose-John, S. Proteases. ADAM 17: Molecular switch between inflammation and regeneration (2011), BIOspektrum, 17, 506-509.
[Garbers 2011] Garbers, C.; Jaenner, N.; Chalaris, A.; Moss, M.L.; Floss, D.M.; Meyer, D.; Koch-Nolte, F.; Rose-John, S.; Scheller, J. Species specificity of ADAM10 and ADAM17 proteins in interleukin-6 (IL-6) trans-signaling and novel role of ADAM10 in inducible IL-6 receptor shedding (2011), J. Biol. Chem., 286, 14804-14811.
[Chalaris 2010] Chalaris, A.; Adam, N.; Sina, C.; Rosenstiel, P.; Lehmann-Koch, J.; Schirmacher, P.; Hartmann, D.; Cichy, J.; Gavrilova, O.; Schreiber, S.; Jostock, T.; Matthews, V.; Haesler, R.; Becker, C.; Neurath, M.; Reiss, K.; Saftig, P.; Scheller, J.; Rose-John, S. Critical role of the disintegrin metalloprotease ADAM17 for intestinal inflammation and regeneration in mice (2010), J. Exp. Med., 207, 1617-1624.
[Scheller 2011] Scheller, J.; Chalaris, A.; Garbers, C.; Rose-John, S. ADAM17: A molecular switch to control inflammation and tissue regeneration (2011), Trends Immunol., 32, 380-387.
[Lorenzen 2012] Lorenzen, I.; Lokau, J.; Düsterhöft, S.; Trad, A.; Garbers, C.; Scheller, J.; Rose-John, S.; Grötzinger, J. The membrane-proximal domain of A disintegrin and metalloprotease 17 (ADAM17) is responsible for recognition of the interleukin-6 receptor and interleukin-1 receptor II (2012), FEBS Lett., 586, 1093-1100.
[Marczynska 2014] Marczynska, J.; Ozga, A.; Wlodarczyk, A.; Majchrzak-Gorecka, M.; Kulig, P.; Banas, M.; Michalczyk-Wetula, D.; Majewski, P.; Hutloff, A.; Schwarz, J.; Chalaris, A.; Scheller, J.; Rose-John, S.; Cichy, J. The role of metalloproteinase ADAM17 in regulating ICOS ligand-mediated humoral immune responses (2014), J. Immunol., 193, 2753-2763.
[Patel 2014] Patel, V.B.; Clarke, N.; Wang, Z.; Fan, D.; Parajuli, N.; Basu, R.; Putko, B.; Kassiri, Z.; Turner, A.J.; Oudit, G.Y. Angiotensin II induced proteolytic cleavage of myocardial ACE2 is mediated by TACE/ADAM-17: a positive feedback mechanism in the RAS (2014), J. Mol. Cell. Cardiol., 66, 167-176.
[DeBerge 2013] DeBerge, M.; Ely, K.; Cheng, G.; Enelow, R. ADAM17-mediated processing of TNF-alpha expressed by antiviral effector CD8+ T cells is required for severe T-cell-mediated lung injury (2013), PLoS ONE, 8, e79340.
[Chapnick 2015] Chapnick, D.; Bunker, E.; Liu, X. A biosensor for the activity of the "sheddase" TACE (ADAM17) reveals novel and cell type-specific mechanisms of TACE activation (2015), Sci. Signal., 8, 365.
[Xu 2018] Xu, J.; Sriramula, S.; Lazartigues, E. Excessive glutamate stimulation impairs ACE2 activity through ADAM17-mediated shedding in cultured cortical neurons (2018), Cell. Mol. Neurobiol., 38, 1235-1243 .
[Shen 2018] Shen, M.; Hu, M.; Fedak, P.; Oudit, G.; Kassiri, Z. Cell-specific functions of ADAM17 regulate the progression of thoracic aortic aneurysm (2018), Circ. Res., 123, 372-388 .
[Yoneyama 2017] Yoneyama, T.; Gorry, M.; Miller, M.; Gaither-Davis, A.; Lin, Y.; Moss, M.; Griffith, L.; Lauffenburger, D.; Stabile, L.; Herman, J.; Vujanovic, N. Modification of proteolytic activity matrix analysis (PrAMA) to measure ADAM10 and ADAM17 sheddase activities in cell and tissue lysates (2017), J. Cancer, 8, 3916-3932 .